Pyrimidine Dimers
Homo sapiens, Comparative Toxicogenomics Database, MeSH D011740

Effects on cell and tissue processes:
- [[Arsenic Trioxide affects cellular response to UV-B] which results in decreased nucleotide-excision repair] which results in increased abundance of Pyrimidine Dimers, in HaCaT Cells (PMID 33562002)
- [[Resveratrol affects cellular response to UV-B] which results in decreased nucleotide-excision repair] which results in increased abundance of Pyrimidine Dimers, in HaCaT Cells (PMID 33562002)
- [[Spironolactone affects cellular response to UV-B] which results in decreased nucleotide-excision repair] which results in increased abundance of Pyrimidine Dimers, in HaCaT Cells (PMID 33562002)
- [[veliparib affects cellular response to UV-B] which results in decreased nucleotide-excision repair] which results in increased abundance of Pyrimidine Dimers, in HaCaT Cells (PMID 33562002)
